Cartoon presentation of LRRK2 showing multidomain structure
Pathway for Parkinson disease. Quyen Q. Hoang. Proc Natl Acad Sci U S A. 2014 Feb 18;111(7):2402-2403. PMC3932922, F1

(A) Cartoon presentation of LRRK2 showing multidomain structure. Termini and predicted domains labeled along approximate domain boundaries. Cartoon of domain structures were rendered using coordinates of homology models built based on other proteins with known structures. The N-terminus region preceding the LRR domain consists of sequence similarity to more than one additional protein–protein interaction domain, including HEAT [Huntingtin, elongation factor 3 (EF3), protein phosphatase 2A (PP2A), and the yeast kinase TOR1] repeats and Ankyrin repeats; however, their boundaries are more difficult to approximate. (B) A simplified drawing of the vesicular endocytosis pathway showing GAK/Hsc70 involvement in uncoating clathrin-coated vesicles. BAG5 might also be involved in the same process by interacting with Hsc70, and Rab7L1 functions in the retromer sorting process. LRRK2 interacts with all three proteins (GAK, BAG5, and Rab7L1); thus, the process of vesicular endocytosis, sorting, recycling, and degradation might be important in the pathogenesis of PD.

Possible Homo sapiens genes, matched automatically to the figure's text: LRRK2, GAK, BAG5
